Polypeptide chain elongation in Pseudomonas aeruginosa (strain UCBPP-PA14)

Class: Protein biosynthesis

Member: Elongation factor P, gene efp (PA14_27210), UniProt Q02P14
  Location: Cytoplasm
  Function: Involved in peptide bond synthesis. Stimulates efficient translation and peptide-bond synthesis on native or reconstituted 70S ribosomes in vitro. Probably functions indirectly by altering the affinity of the ribosome for aminoacyl-tRNA, thus increasing their reactivity as acceptors for peptidyl transferase.
  Evidence for the pathway: by sequence model
